Paeonol induces cytoprotective autophagy via blocking the Akt/mTOR pathway in ovarian cancer cells
Paeonol induces cytoprotective autophagy via blocking the Akt/mTOR pathway in ovarian cancer cells. Likun Gao, et al. Cell Death Dis. 2019 Aug;10(8):609. PMC6690917, Fig. 9

Paeonol induces cytoprotective autophagy via blocking the Akt/mTOR pathway in ovarian cancer cells. MK MK2206; Rapa rapamycin
